Possible Homo sapiens genes, matched automatically to the figure's text: PARP10, TNKS, TNKS2, CASP5, PARP6, PARP1, PARP9, CASP4, TIPARP, PARP2, PARP12, PARP15, CASP10, PARP14, PARP3, CASP3, BCL2, CASP12, PARP16, PARP8, CASP9, CASP6, PARP4, CASP8, CASP2, CASP14, PARP11, CASP1, CASP7

Caption: Hypothetical diagram demonstrating possible apoptotic effects of the ZER-NLC in Jurkat cells in vitro.Abbreviations: ZER-NLC, zerumbone-loaded nanostructured lipid carrier; Bcl-2, B cell lymphoma 2; Bax, Bcl-2 associated X protein; PARP, poly(adenosine diphosphate-ribose) polymerase.
Paper: Zerumbone-loaded nanostructured lipid carrier induces G2/M cell cycle arrest and apoptosis via mitochondrial pathway in a human lymphoblastic leukemia cell line. Heshu Sulaiman Rahman, et al. Int J Nanomedicine. 2014;9:527-538. PMC3897324, F10
Pathway figure: Zerumbone-loaded nanostructured lipid carrier induces G2/M cell cycle arrest and apoptosis via mitochondrial pathway in a human lymphoblastic leukemia cell line.
